bromopyruvate
Homo sapiens, Comparative Toxicogenomics Database, MeSH C017092

Bromopyruvate results in increased phosphorylation of protein:
- MAPK1, MAPK3 (PMID 24307199)

Bromopyruvate results in increased expression of protein modified form:
- MTOR, RPS6KB1 (PMID 24307199)

Bromopyruvate results in increased cleavage of protein:
- CASP3 (PMID 24307199)

Bromopyruvate results in decreased activity of protein:
- HK2 (PMID 21548882)

Bromopyruvate results in decreased expression of protein modified form:
- STK11 (PMID 24307199)

Interactions in context:
- Curcumin inhibits the reaction [bromopyruvate results in increased phosphorylation of MAPK1 protein] (PMID 24307199)
- S-ethyl glutathione inhibits the reaction [bromopyruvate results in increased phosphorylation of MAPK1 protein] (PMID 24307199)
- Curcumin inhibits the reaction [bromopyruvate results in increased phosphorylation of MAPK3 protein] (PMID 24307199)
- S-ethyl glutathione inhibits the reaction [bromopyruvate results in increased phosphorylation of MAPK3 protein] (PMID 24307199)
- SLC16A1 protein results in increased uptake of and results in increased susceptibility to bromopyruvate (PMID 23202129)
- SOD1 protein inhibits the reaction [bromopyruvate promotes the reaction [bis((2-oxindol-3-ylimino)-2-(2-aminoethyl)pyridine-N,N')copper(II) results in increased expression of TP53 protein]] (PMID 21548882)
- SOD1 protein results in decreased susceptibility to [bromopyruvate co-treated with bis((2-oxindol-3-ylimino)-2-(2-aminoethyl)pyridine-N,N')copper(II)] (PMID 21548882)
- bromopyruvate promotes the reaction [bis((2-oxindol-3-ylimino)-2-(2-aminoethyl)pyridine-N,N')copper(II) results in increased expression of TP53 protein] (PMID 21548882)

Effects on cell and tissue processes:
- 2-(4-morpholinyl)-8-phenyl-4H-1-benzopyran-4-one inhibits the reaction [bromopyruvate results in increased activation of protein kinase B activity], in HL-60 Cells (PMID 24307199)
- bromopyruvate results in increased activation of protein kinase B activity, in HL-60 Cells (PMID 24307199)
- Curcumin inhibits the reaction [bromopyruvate results in increased activation of protein kinase B activity], in HL-60 Cells (PMID 24307199)
- S-ethyl glutathione inhibits the reaction [bromopyruvate results in increased activation of protein kinase B activity], in HL-60 Cells (PMID 24307199)
- bromopyruvate results in decreased aerobic respiration, in HL-60 Cells (PMID 24307199)
- bromopyruvate results in increased aerobic respiration, in Lung, Cell Line, Tumor (PMID 25086087)
- bromopyruvate results in increased ATP metabolic process, in Neuroglia, Cell Line, Tumor (PMID 32109525)
- [bromopyruvate results in increased ATP metabolic process] which results in decreased abundance of Adenosine Triphosphate, in Neuroglia, Cell Line, Tumor (PMID 32109525)
- bromopyruvate promotes the reaction [Carmustine results in increased cell death], in Neuroglia, Cell Line, Tumor (PMID 32109525)
- bromopyruvate results in increased cell death, in Hep G2 Cells (PMID 28433571)
- bromopyruvate results in increased cell death, in Liver, Cell Line, Tumor (PMID 28433571)
- [bromopyruvate results in increased susceptibility to Carmustine] which results in increased DNA modification, in Neuroglia, Cell Line, Tumor (PMID 32109525)
- bromopyruvate affects glutathione metabolic process, in HL-60 Cells (PMID 24307199)
- [bromopyruvate affects glutathione metabolic process] which results in decreased abundance of Glutathione, in HL-60 Cells (PMID 24307199)
- bromopyruvate results in decreased glycolytic process, in Lung, Cell Line, Tumor (PMID 25086087)
- [bromopyruvate results in decreased glycolytic process] which results in decreased secretion of Lactic Acid, in Lung, Cell Line, Tumor (PMID 25086087)
- bromopyruvate promotes the reaction [Cisplatin results in decreased metabolic process], in MCF-7 Cells (PMID 28433571)
- [Carmustine results in increased susceptibility to bromopyruvate] which results in increased negative regulation of glycolytic process, in Neuroglia, Cell Line, Tumor (PMID 32109525)
- [[Carmustine results in increased susceptibility to bromopyruvate] which results in increased negative regulation of glycolytic process] which results in decreased abundance of Lactic Acid, in Neuroglia, Cell Line, Tumor (PMID 32109525)
- bromopyruvate results in decreased negative regulation of mitochondrial membrane permeability, in HL-60 Cells (PMID 24307199)
- Arsenic Trioxide promotes the reaction [bromopyruvate results in increased positive regulation of apoptotic process], in HL-60 Cells (PMID 24307199)
- benzyloxycarbonyl-valyl-alanyl-aspartyl-fluoromethane inhibits the reaction [bromopyruvate results in increased positive regulation of apoptotic process], in HL-60 Cells (PMID 24307199)
- bromopyruvate results in increased positive regulation of apoptotic process, in HL-60 Cells (PMID 24307199)
- Buthionine Sulfoximine promotes the reaction [bromopyruvate results in increased positive regulation of apoptotic process], in HL-60 Cells (PMID 24307199)
- Curcumin promotes the reaction [bromopyruvate results in increased positive regulation of apoptotic process], in HL-60 Cells (PMID 24307199)
- doramapimod inhibits the reaction [bromopyruvate results in increased positive regulation of apoptotic process], in HL-60 Cells (PMID 24307199)
- dorsomorphin promotes the reaction [bromopyruvate results in increased positive regulation of apoptotic process], in HL-60 Cells (PMID 24307199)
- SB 203580 inhibits the reaction [bromopyruvate results in increased positive regulation of apoptotic process], in HL-60 Cells (PMID 24307199)
- S-ethyl glutathione inhibits the reaction [bromopyruvate results in increased positive regulation of apoptotic process], in HL-60 Cells (PMID 24307199)
- triciribine promotes the reaction [bromopyruvate results in increased positive regulation of apoptotic process], in HL-60 Cells (PMID 24307199)
- U 0126 promotes the reaction [bromopyruvate results in increased positive regulation of apoptotic process], in HL-60 Cells (PMID 24307199)
- bromopyruvate results in decreased positive regulation of ATP biosynthetic process, in HL-60 Cells (PMID 24307199)
- bromopyruvate results in increased positive regulation of cell death, in Neuroglia, Cell Line, Tumor (PMID 32109525)
- Carmustine promotes the reaction [bromopyruvate results in increased positive regulation of cell death], in Neuroglia, Cell Line, Tumor (PMID 32109525)
- bromopyruvate results in decreased positive regulation of cell population proliferation, in HL-60 Cells (PMID 24307199)
- bromopyruvate results in decreased positive regulation of glycolytic process, in HL-60 Cells (PMID 24307199)
- [bromopyruvate results in decreased positive regulation of glycolytic process] which results in decreased chemical synthesis of Lactic Acid, in HL-60 Cells (PMID 24307199)
- bromopyruvate results in decreased positive regulation of mitochondrial membrane potential, in HL-60 Cells (PMID 24307199)
- bromopyruvate results in decreased positive regulation of mitotic cell cycle, in HL-60 Cells (PMID 24307199)
- Arsenic Trioxide promotes the reaction [bromopyruvate results in increased positive regulation of necrotic cell death], in HL-60 Cells (PMID 24307199)
- bromopyruvate results in increased positive regulation of necrotic cell death, in HL-60 Cells (PMID 24307199)
- Buthionine Sulfoximine promotes the reaction [bromopyruvate results in increased positive regulation of necrotic cell death], in HL-60 Cells (PMID 24307199)
- Curcumin promotes the reaction [bromopyruvate results in increased positive regulation of necrotic cell death], in HL-60 Cells (PMID 24307199)
- doramapimod inhibits the reaction [bromopyruvate results in increased positive regulation of necrotic cell death], in HL-60 Cells (PMID 24307199)
- dorsomorphin promotes the reaction [bromopyruvate results in increased positive regulation of necrotic cell death], in HL-60 Cells (PMID 24307199)
- S-ethyl glutathione inhibits the reaction [bromopyruvate results in increased positive regulation of necrotic cell death], in HL-60 Cells (PMID 24307199)
- triciribine promotes the reaction [bromopyruvate results in increased positive regulation of necrotic cell death], in HL-60 Cells (PMID 24307199)
- U 0126 promotes the reaction [bromopyruvate results in increased positive regulation of necrotic cell death], in HL-60 Cells (PMID 24307199)
- bromopyruvate results in increased positive regulation of p38MAPK cascade, in HL-60 Cells (PMID 24307199)
- S-ethyl glutathione inhibits the reaction [bromopyruvate results in increased positive regulation of p38MAPK cascade], in HL-60 Cells (PMID 24307199)
- 2-(4-morpholinyl)-8-phenyl-4H-1-benzopyran-4-one inhibits the reaction [bromopyruvate results in decreased positive regulation of protein serine/threonine kinase activity], in HL-60 Cells (PMID 24307199)
- bromopyruvate results in decreased positive regulation of protein serine/threonine kinase activity, in HL-60 Cells (PMID 24307199)
- bromopyruvate results in increased positive regulation of reactive oxygen species biosynthetic process, in HL-60 Cells (PMID 24307199)
- bromopyruvate results in increased response to antineoplastic agent, in Neuroglia, Cell Line, Tumor (PMID 32109525)
- [bromopyruvate results in increased response to antineoplastic agent] which results in increased susceptibility to Carmustine, in Neuroglia, Cell Line, Tumor (PMID 32109525)
